Insights into the Regulatory Characteristics of the Mycobacterial Dephosphocoenzyme A Kinase: Implications for the Universal CoA Biosynthesis Pathway
Insights into the Regulatory Characteristics of the Mycobacterial Dephosphocoenzyme A Kinase: Implications for the Universal CoA Biosynthesis Pathway. Guneet Walia, et al. PLoS One. 2011;6(6):e21390. PMC3123319, F7

The enzyme is sequestered in a trimeric state that renders it inactive, potentially due to spatial constraints imposed on the mobile lid and CoA domains. DCoA, upon binding, induces monomerization, releasing these constraints and inducing conformational changes in the enzyme, allowing the phosphate donor, ATP, to bind and catalysis to occur. CTP, on the other hand, prevents DCoA from binding the enzyme by virtue of occupying a similar binding site on the enzyme, thereby preventing the oligomeric re-equilibration, reflected in a mere 16% active CoaE in the presence of 1 mM CTP. Thus the mycobacterial cell employs regulation at the last enzyme of CoA biosynthesis via two co-acting mechanisms.
